Pathway: gluconeogenesis
Organism: Streptococcus thermophilus (strain ATCC BAA-491 / LMD-9)

Class: Carbohydrate biosynthesis

Member: Glucose-6-phosphate isomerase, gene pgi (STER_0241), UniProt Q03ML5, EC 5.3.1.9
  alpha-D-glucose 6-phosphate = beta-D-fructose 6-phosphate [RHEA:11816]
  Location: Cytoplasm
  Evidence for the pathway: by sequence model
Member: Triosephosphate isomerase, gene tpiA (STER_0525), UniProt Q03LW9, EC 5.3.1.1
  D-glyceraldehyde 3-phosphate = dihydroxyacetone phosphate [RHEA:18585]
  Location: Cytoplasm
  Evidence for the pathway: by sequence model
